4-(5-benzo(1,3)dioxol-5-yl-4-pyridin-2-yl-1H-imidazol-2-yl)benzamide (part 10 of 119)
Homo sapiens, Comparative Toxicogenomics Database, MeSH C459179

- [NOG protein co-treated with Panobinostat co-treated with dorsomorphin co-treated with 4-(5-benzo(1,3)dioxol-5-yl-4-pyridin-2-yl-1H-imidazol-2-yl)benzamide] results in increased expression of BAZ1A mRNA (PMID 27188386)
- [NOG protein co-treated with Phenylmercuric Acetate co-treated with dorsomorphin co-treated with 4-(5-benzo(1,3)dioxol-5-yl-4-pyridin-2-yl-1H-imidazol-2-yl)benzamide] results in increased expression of BAZ1A mRNA (PMID 27188386)
- [NOG protein co-treated with trichostatin A co-treated with dorsomorphin co-treated with 4-(5-benzo(1,3)dioxol-5-yl-4-pyridin-2-yl-1H-imidazol-2-yl)benzamide] results in increased expression of BAZ1A mRNA (PMID 27188386)
- [NOG protein co-treated with Valproic Acid co-treated with dorsomorphin co-treated with 4-(5-benzo(1,3)dioxol-5-yl-4-pyridin-2-yl-1H-imidazol-2-yl)benzamide] results in increased expression of BAZ1A mRNA (PMID 27188386)
- [NOG protein co-treated with Vorinostat co-treated with dorsomorphin co-treated with 4-(5-benzo(1,3)dioxol-5-yl-4-pyridin-2-yl-1H-imidazol-2-yl)benzamide] results in increased expression of BAZ1A mRNA (PMID 27188386)
- [NOG protein co-treated with entinostat co-treated with dorsomorphin co-treated with 4-(5-benzo(1,3)dioxol-5-yl-4-pyridin-2-yl-1H-imidazol-2-yl)benzamide] results in decreased expression of BAZ2B mRNA (PMID 27188386)
- [NOG protein co-treated with Valproic Acid co-treated with dorsomorphin co-treated with 4-(5-benzo(1,3)dioxol-5-yl-4-pyridin-2-yl-1H-imidazol-2-yl)benzamide] results in decreased expression of BAZ2B mRNA (PMID 27188386)
- [NOG protein co-treated with entinostat co-treated with dorsomorphin co-treated with 4-(5-benzo(1,3)dioxol-5-yl-4-pyridin-2-yl-1H-imidazol-2-yl)benzamide] results in decreased expression of BBIP1 mRNA (PMID 27188386)
- [NOG protein co-treated with trichostatin A co-treated with dorsomorphin co-treated with 4-(5-benzo(1,3)dioxol-5-yl-4-pyridin-2-yl-1H-imidazol-2-yl)benzamide] results in decreased expression of BBIP1 mRNA (PMID 27188386)
- [NOG protein co-treated with Valproic Acid co-treated with dorsomorphin co-treated with 4-(5-benzo(1,3)dioxol-5-yl-4-pyridin-2-yl-1H-imidazol-2-yl)benzamide] results in decreased expression of BBIP1 mRNA (PMID 27188386)
- [NOG protein co-treated with trichostatin A co-treated with dorsomorphin co-treated with 4-(5-benzo(1,3)dioxol-5-yl-4-pyridin-2-yl-1H-imidazol-2-yl)benzamide] results in decreased expression of BBS10 mRNA (PMID 27188386)
- [NOG protein co-treated with belinostat co-treated with dorsomorphin co-treated with 4-(5-benzo(1,3)dioxol-5-yl-4-pyridin-2-yl-1H-imidazol-2-yl)benzamide] results in increased expression of BBS9 mRNA (PMID 27188386)
- [NOG protein co-treated with entinostat co-treated with dorsomorphin co-treated with 4-(5-benzo(1,3)dioxol-5-yl-4-pyridin-2-yl-1H-imidazol-2-yl)benzamide] results in increased expression of BBS9 mRNA (PMID 27188386)
- [NOG protein co-treated with mercuric bromide co-treated with dorsomorphin co-treated with 4-(5-benzo(1,3)dioxol-5-yl-4-pyridin-2-yl-1H-imidazol-2-yl)benzamide] results in increased expression of BBS9 mRNA (PMID 27188386)
- [NOG protein co-treated with Phenylmercuric Acetate co-treated with dorsomorphin co-treated with 4-(5-benzo(1,3)dioxol-5-yl-4-pyridin-2-yl-1H-imidazol-2-yl)benzamide] results in increased expression of BBS9 mRNA (PMID 27188386)
- [NOG protein co-treated with Valproic Acid co-treated with dorsomorphin co-treated with 4-(5-benzo(1,3)dioxol-5-yl-4-pyridin-2-yl-1H-imidazol-2-yl)benzamide] results in increased expression of BBS9 mRNA (PMID 27188386)
- [NOG protein co-treated with trichostatin A co-treated with dorsomorphin co-treated with 4-(5-benzo(1,3)dioxol-5-yl-4-pyridin-2-yl-1H-imidazol-2-yl)benzamide] results in increased expression of BBX mRNA (PMID 27188386)
- [NOG protein co-treated with Phenylmercuric Acetate co-treated with dorsomorphin co-treated with 4-(5-benzo(1,3)dioxol-5-yl-4-pyridin-2-yl-1H-imidazol-2-yl)benzamide] results in increased expression of BCAN mRNA (PMID 27188386)
- [NOG protein co-treated with Valproic Acid co-treated with dorsomorphin co-treated with 4-(5-benzo(1,3)dioxol-5-yl-4-pyridin-2-yl-1H-imidazol-2-yl)benzamide] results in decreased expression of BCAP29 mRNA (PMID 27188386)
- [LDN 193189 co-treated with 4-(5-benzo(1,3)dioxol-5-yl-4-pyridin-2-yl-1H-imidazol-2-yl)benzamide co-treated with FGF2 protein] results in decreased expression of BCAP31 protein (PMID 37664457)
- [NOG protein co-treated with trichostatin A co-treated with dorsomorphin co-treated with 4-(5-benzo(1,3)dioxol-5-yl-4-pyridin-2-yl-1H-imidazol-2-yl)benzamide] results in increased expression of BCAR3 mRNA (PMID 27188386)
- [LDN 193189 co-treated with 4-(5-benzo(1,3)dioxol-5-yl-4-pyridin-2-yl-1H-imidazol-2-yl)benzamide co-treated with FGF2 protein] results in increased expression of BCAS2 protein (PMID 37664457)
- [NOG protein co-treated with entinostat co-treated with dorsomorphin co-treated with 4-(5-benzo(1,3)dioxol-5-yl-4-pyridin-2-yl-1H-imidazol-2-yl)benzamide] results in decreased expression of BCHE mRNA (PMID 27188386)
- [NOG protein co-treated with methylmercuric chloride co-treated with dorsomorphin co-treated with 4-(5-benzo(1,3)dioxol-5-yl-4-pyridin-2-yl-1H-imidazol-2-yl)benzamide] results in decreased expression of BCHE mRNA (PMID 27188386)
- [NOG protein co-treated with p-Chloromercuribenzoic Acid co-treated with dorsomorphin co-treated with 4-(5-benzo(1,3)dioxol-5-yl-4-pyridin-2-yl-1H-imidazol-2-yl)benzamide] results in decreased expression of BCHE mRNA (PMID 27188386)
- [NOG protein co-treated with Phenylmercuric Acetate co-treated with dorsomorphin co-treated with 4-(5-benzo(1,3)dioxol-5-yl-4-pyridin-2-yl-1H-imidazol-2-yl)benzamide] results in decreased expression of BCHE mRNA (PMID 27188386)
- [NOG protein co-treated with trichostatin A co-treated with dorsomorphin co-treated with 4-(5-benzo(1,3)dioxol-5-yl-4-pyridin-2-yl-1H-imidazol-2-yl)benzamide] results in increased expression of BCHE mRNA (PMID 27188386)
- [NOG protein co-treated with Valproic Acid co-treated with dorsomorphin co-treated with 4-(5-benzo(1,3)dioxol-5-yl-4-pyridin-2-yl-1H-imidazol-2-yl)benzamide] results in increased expression of BCHE mRNA (PMID 27188386)
- [NOG protein co-treated with Vorinostat co-treated with dorsomorphin co-treated with 4-(5-benzo(1,3)dioxol-5-yl-4-pyridin-2-yl-1H-imidazol-2-yl)benzamide] results in increased expression of BCHE mRNA (PMID 27188386)
- [LDN 193189 co-treated with 4-(5-benzo(1,3)dioxol-5-yl-4-pyridin-2-yl-1H-imidazol-2-yl)benzamide co-treated with FGF2 protein] results in increased expression of BCKDHA protein (PMID 37664457)
- [NOG protein co-treated with belinostat co-treated with dorsomorphin co-treated with 4-(5-benzo(1,3)dioxol-5-yl-4-pyridin-2-yl-1H-imidazol-2-yl)benzamide] results in increased expression of BCL11A mRNA (PMID 27188386)
- [NOG protein co-treated with entinostat co-treated with dorsomorphin co-treated with 4-(5-benzo(1,3)dioxol-5-yl-4-pyridin-2-yl-1H-imidazol-2-yl)benzamide] results in increased expression of BCL11A mRNA (PMID 27188386)
- [NOG protein co-treated with mercuric bromide co-treated with dorsomorphin co-treated with 4-(5-benzo(1,3)dioxol-5-yl-4-pyridin-2-yl-1H-imidazol-2-yl)benzamide] results in increased expression of BCL11A mRNA (PMID 27188386)
- [NOG protein co-treated with Panobinostat co-treated with dorsomorphin co-treated with 4-(5-benzo(1,3)dioxol-5-yl-4-pyridin-2-yl-1H-imidazol-2-yl)benzamide] results in increased expression of BCL11A mRNA (PMID 27188386)
- [NOG protein co-treated with Phenylmercuric Acetate co-treated with dorsomorphin co-treated with 4-(5-benzo(1,3)dioxol-5-yl-4-pyridin-2-yl-1H-imidazol-2-yl)benzamide] results in increased expression of BCL11A mRNA (PMID 27188386)
- [NOG protein co-treated with trichostatin A co-treated with dorsomorphin co-treated with 4-(5-benzo(1,3)dioxol-5-yl-4-pyridin-2-yl-1H-imidazol-2-yl)benzamide] results in increased expression of BCL11A mRNA (PMID 27188386)
- [NOG protein co-treated with Valproic Acid co-treated with dorsomorphin co-treated with 4-(5-benzo(1,3)dioxol-5-yl-4-pyridin-2-yl-1H-imidazol-2-yl)benzamide] results in increased expression of BCL11A mRNA (PMID 27188386)
- [NOG protein co-treated with Vorinostat co-treated with dorsomorphin co-treated with 4-(5-benzo(1,3)dioxol-5-yl-4-pyridin-2-yl-1H-imidazol-2-yl)benzamide] results in increased expression of BCL11A mRNA (PMID 27188386)
- [NOG protein co-treated with Valproic Acid co-treated with dorsomorphin co-treated with 4-(5-benzo(1,3)dioxol-5-yl-4-pyridin-2-yl-1H-imidazol-2-yl)benzamide] results in increased expression of BCL11B mRNA (PMID 27188386)
- [NOG protein co-treated with belinostat co-treated with dorsomorphin co-treated with 4-(5-benzo(1,3)dioxol-5-yl-4-pyridin-2-yl-1H-imidazol-2-yl)benzamide] results in decreased expression of BCL2 mRNA (PMID 27188386)
- [NOG protein co-treated with entinostat co-treated with dorsomorphin co-treated with 4-(5-benzo(1,3)dioxol-5-yl-4-pyridin-2-yl-1H-imidazol-2-yl)benzamide] results in decreased expression of BCL2 mRNA (PMID 27188386)
- [NOG protein co-treated with Panobinostat co-treated with dorsomorphin co-treated with 4-(5-benzo(1,3)dioxol-5-yl-4-pyridin-2-yl-1H-imidazol-2-yl)benzamide] results in decreased expression of BCL2 mRNA (PMID 27188386)
- [NOG protein co-treated with Phenylmercuric Acetate co-treated with dorsomorphin co-treated with 4-(5-benzo(1,3)dioxol-5-yl-4-pyridin-2-yl-1H-imidazol-2-yl)benzamide] results in increased expression of BCL2L1 mRNA (PMID 27188386)
- [NOG protein co-treated with entinostat co-treated with dorsomorphin co-treated with 4-(5-benzo(1,3)dioxol-5-yl-4-pyridin-2-yl-1H-imidazol-2-yl)benzamide] results in decreased expression of BCL2L11 mRNA (PMID 27188386)
- [NOG protein co-treated with mercuric bromide co-treated with dorsomorphin co-treated with 4-(5-benzo(1,3)dioxol-5-yl-4-pyridin-2-yl-1H-imidazol-2-yl)benzamide] results in decreased expression of BCL2L11 mRNA (PMID 27188386)
- [NOG protein co-treated with Panobinostat co-treated with dorsomorphin co-treated with 4-(5-benzo(1,3)dioxol-5-yl-4-pyridin-2-yl-1H-imidazol-2-yl)benzamide] results in decreased expression of BCL2L11 mRNA (PMID 27188386)
- [NOG protein co-treated with p-Chloromercuribenzoic Acid co-treated with dorsomorphin co-treated with 4-(5-benzo(1,3)dioxol-5-yl-4-pyridin-2-yl-1H-imidazol-2-yl)benzamide] results in decreased expression of BCL2L11 mRNA (PMID 27188386)
- [NOG protein co-treated with Phenylmercuric Acetate co-treated with dorsomorphin co-treated with 4-(5-benzo(1,3)dioxol-5-yl-4-pyridin-2-yl-1H-imidazol-2-yl)benzamide] results in decreased expression of BCL2L11 mRNA (PMID 27188386)
- [NOG protein co-treated with trichostatin A co-treated with dorsomorphin co-treated with 4-(5-benzo(1,3)dioxol-5-yl-4-pyridin-2-yl-1H-imidazol-2-yl)benzamide] results in decreased expression of BCL2L11 mRNA (PMID 27188386)
- [NOG protein co-treated with Valproic Acid co-treated with dorsomorphin co-treated with 4-(5-benzo(1,3)dioxol-5-yl-4-pyridin-2-yl-1H-imidazol-2-yl)benzamide] results in decreased expression of BCL2L11 mRNA (PMID 27188386)
- [NOG protein co-treated with Vorinostat co-treated with dorsomorphin co-treated with 4-(5-benzo(1,3)dioxol-5-yl-4-pyridin-2-yl-1H-imidazol-2-yl)benzamide] results in decreased expression of BCL2L11 mRNA (PMID 27188386)
- [NOG protein co-treated with p-Chloromercuribenzoic Acid co-treated with dorsomorphin co-treated with 4-(5-benzo(1,3)dioxol-5-yl-4-pyridin-2-yl-1H-imidazol-2-yl)benzamide] results in increased expression of BCL6 mRNA (PMID 27188386)
- [NOG protein co-treated with Phenylmercuric Acetate co-treated with dorsomorphin co-treated with 4-(5-benzo(1,3)dioxol-5-yl-4-pyridin-2-yl-1H-imidazol-2-yl)benzamide] results in increased expression of BCL6 mRNA (PMID 27188386)
- [NOG protein co-treated with Phenylmercuric Acetate co-treated with dorsomorphin co-treated with 4-(5-benzo(1,3)dioxol-5-yl-4-pyridin-2-yl-1H-imidazol-2-yl)benzamide] results in decreased expression of BCL6B mRNA (PMID 27188386)
- [NOG protein co-treated with Phenylmercuric Acetate co-treated with dorsomorphin co-treated with 4-(5-benzo(1,3)dioxol-5-yl-4-pyridin-2-yl-1H-imidazol-2-yl)benzamide] results in decreased expression of BCL7A mRNA (PMID 27188386)
- [NOG protein co-treated with Valproic Acid co-treated with dorsomorphin co-treated with 4-(5-benzo(1,3)dioxol-5-yl-4-pyridin-2-yl-1H-imidazol-2-yl)benzamide] results in decreased expression of BCL7A mRNA (PMID 27188386)
- [NOG protein co-treated with Valproic Acid co-treated with dorsomorphin co-treated with 4-(5-benzo(1,3)dioxol-5-yl-4-pyridin-2-yl-1H-imidazol-2-yl)benzamide] results in decreased expression of BCLAF1 mRNA (PMID 27188386)
- [NOG protein co-treated with entinostat co-treated with dorsomorphin co-treated with 4-(5-benzo(1,3)dioxol-5-yl-4-pyridin-2-yl-1H-imidazol-2-yl)benzamide] results in decreased expression of BCO1 mRNA (PMID 27188386)
- [NOG protein co-treated with mercuric bromide co-treated with dorsomorphin co-treated with 4-(5-benzo(1,3)dioxol-5-yl-4-pyridin-2-yl-1H-imidazol-2-yl)benzamide] results in decreased expression of BCO1 mRNA (PMID 27188386)
- [NOG protein co-treated with Phenylmercuric Acetate co-treated with dorsomorphin co-treated with 4-(5-benzo(1,3)dioxol-5-yl-4-pyridin-2-yl-1H-imidazol-2-yl)benzamide] results in decreased expression of BCO1 mRNA (PMID 27188386)
- [NOG protein co-treated with trichostatin A co-treated with dorsomorphin co-treated with 4-(5-benzo(1,3)dioxol-5-yl-4-pyridin-2-yl-1H-imidazol-2-yl)benzamide] results in decreased expression of BCO1 mRNA (PMID 27188386)
- [NOG protein co-treated with Valproic Acid co-treated with dorsomorphin co-treated with 4-(5-benzo(1,3)dioxol-5-yl-4-pyridin-2-yl-1H-imidazol-2-yl)benzamide] results in decreased expression of BCO1 mRNA (PMID 27188386)
- [NOG protein co-treated with p-Chloromercuribenzoic Acid co-treated with dorsomorphin co-treated with 4-(5-benzo(1,3)dioxol-5-yl-4-pyridin-2-yl-1H-imidazol-2-yl)benzamide] results in decreased expression of BCOR mRNA (PMID 27188386)
- [NOG protein co-treated with Phenylmercuric Acetate co-treated with dorsomorphin co-treated with 4-(5-benzo(1,3)dioxol-5-yl-4-pyridin-2-yl-1H-imidazol-2-yl)benzamide] results in decreased expression of BCOR mRNA (PMID 27188386)
- [NOG protein co-treated with trichostatin A co-treated with dorsomorphin co-treated with 4-(5-benzo(1,3)dioxol-5-yl-4-pyridin-2-yl-1H-imidazol-2-yl)benzamide] results in decreased expression of BCOR mRNA (PMID 27188386)
- [NOG protein co-treated with Valproic Acid co-treated with dorsomorphin co-treated with 4-(5-benzo(1,3)dioxol-5-yl-4-pyridin-2-yl-1H-imidazol-2-yl)benzamide] results in decreased expression of BCOR mRNA (PMID 27188386)
- [NOG protein co-treated with entinostat co-treated with dorsomorphin co-treated with 4-(5-benzo(1,3)dioxol-5-yl-4-pyridin-2-yl-1H-imidazol-2-yl)benzamide] results in increased expression of BDH1 mRNA (PMID 27188386)
- [LDN 193189 co-treated with 4-(5-benzo(1,3)dioxol-5-yl-4-pyridin-2-yl-1H-imidazol-2-yl)benzamide co-treated with FGF2 protein] results in increased expression of BDH2 protein (PMID 37664457)
- [NOG protein co-treated with Valproic Acid co-treated with dorsomorphin co-treated with 4-(5-benzo(1,3)dioxol-5-yl-4-pyridin-2-yl-1H-imidazol-2-yl)benzamide] results in increased expression of BDKRB2 mRNA (PMID 27188386)
- [NOG protein co-treated with mercuric bromide co-treated with dorsomorphin co-treated with 4-(5-benzo(1,3)dioxol-5-yl-4-pyridin-2-yl-1H-imidazol-2-yl)benzamide] results in increased expression of BDNF mRNA (PMID 27188386)
- [NOG protein co-treated with trichostatin A co-treated with dorsomorphin co-treated with 4-(5-benzo(1,3)dioxol-5-yl-4-pyridin-2-yl-1H-imidazol-2-yl)benzamide] results in decreased expression of BDP1 mRNA (PMID 27188386)
- [NOG protein co-treated with trichostatin A co-treated with dorsomorphin co-treated with 4-(5-benzo(1,3)dioxol-5-yl-4-pyridin-2-yl-1H-imidazol-2-yl)benzamide] results in increased expression of BEAN1 mRNA (PMID 27188386)
- [NOG protein co-treated with Panobinostat co-treated with dorsomorphin co-treated with 4-(5-benzo(1,3)dioxol-5-yl-4-pyridin-2-yl-1H-imidazol-2-yl)benzamide] results in decreased expression of BEGAIN mRNA (PMID 27188386)
- [NOG protein co-treated with Phenylmercuric Acetate co-treated with dorsomorphin co-treated with 4-(5-benzo(1,3)dioxol-5-yl-4-pyridin-2-yl-1H-imidazol-2-yl)benzamide] results in decreased expression of BEGAIN mRNA (PMID 27188386)
- [NOG protein co-treated with entinostat co-treated with dorsomorphin co-treated with 4-(5-benzo(1,3)dioxol-5-yl-4-pyridin-2-yl-1H-imidazol-2-yl)benzamide] results in increased expression of BEND3 mRNA (PMID 27188386)
- [NOG protein co-treated with mercuric bromide co-treated with dorsomorphin co-treated with 4-(5-benzo(1,3)dioxol-5-yl-4-pyridin-2-yl-1H-imidazol-2-yl)benzamide] results in decreased expression of BEND4 mRNA (PMID 27188386)
- [NOG protein co-treated with p-Chloromercuribenzoic Acid co-treated with dorsomorphin co-treated with 4-(5-benzo(1,3)dioxol-5-yl-4-pyridin-2-yl-1H-imidazol-2-yl)benzamide] results in decreased expression of BEND4 mRNA (PMID 27188386)
- [NOG protein co-treated with Phenylmercuric Acetate co-treated with dorsomorphin co-treated with 4-(5-benzo(1,3)dioxol-5-yl-4-pyridin-2-yl-1H-imidazol-2-yl)benzamide] results in decreased expression of BEND4 mRNA (PMID 27188386)
- [NOG protein co-treated with trichostatin A co-treated with dorsomorphin co-treated with 4-(5-benzo(1,3)dioxol-5-yl-4-pyridin-2-yl-1H-imidazol-2-yl)benzamide] results in decreased expression of BEND4 mRNA (PMID 27188386)
- [NOG protein co-treated with Valproic Acid co-treated with dorsomorphin co-treated with 4-(5-benzo(1,3)dioxol-5-yl-4-pyridin-2-yl-1H-imidazol-2-yl)benzamide] results in decreased expression of BEND4 mRNA (PMID 27188386)
- [NOG protein co-treated with entinostat co-treated with dorsomorphin co-treated with 4-(5-benzo(1,3)dioxol-5-yl-4-pyridin-2-yl-1H-imidazol-2-yl)benzamide] results in decreased expression of BEND5 mRNA (PMID 27188386)
- [NOG protein co-treated with Phenylmercuric Acetate co-treated with dorsomorphin co-treated with 4-(5-benzo(1,3)dioxol-5-yl-4-pyridin-2-yl-1H-imidazol-2-yl)benzamide] results in decreased expression of BEND5 mRNA (PMID 27188386)
- [NOG protein co-treated with trichostatin A co-treated with dorsomorphin co-treated with 4-(5-benzo(1,3)dioxol-5-yl-4-pyridin-2-yl-1H-imidazol-2-yl)benzamide] results in decreased expression of BEND5 mRNA (PMID 27188386)
- [NOG protein co-treated with mercuric bromide co-treated with dorsomorphin co-treated with 4-(5-benzo(1,3)dioxol-5-yl-4-pyridin-2-yl-1H-imidazol-2-yl)benzamide] results in increased expression of BEND6 mRNA (PMID 27188386)
- [NOG protein co-treated with p-Chloromercuribenzoic Acid co-treated with dorsomorphin co-treated with 4-(5-benzo(1,3)dioxol-5-yl-4-pyridin-2-yl-1H-imidazol-2-yl)benzamide] results in increased expression of BEND6 mRNA (PMID 27188386)
- [NOG protein co-treated with Phenylmercuric Acetate co-treated with dorsomorphin co-treated with 4-(5-benzo(1,3)dioxol-5-yl-4-pyridin-2-yl-1H-imidazol-2-yl)benzamide] results in increased expression of BEND6 mRNA (PMID 27188386)
- [NOG protein co-treated with Valproic Acid co-treated with dorsomorphin co-treated with 4-(5-benzo(1,3)dioxol-5-yl-4-pyridin-2-yl-1H-imidazol-2-yl)benzamide] results in increased expression of BEND6 mRNA (PMID 27188386)
- [NOG protein co-treated with trichostatin A co-treated with dorsomorphin co-treated with 4-(5-benzo(1,3)dioxol-5-yl-4-pyridin-2-yl-1H-imidazol-2-yl)benzamide] results in decreased expression of BEND7 mRNA (PMID 27188386)
- [NOG protein co-treated with Valproic Acid co-treated with dorsomorphin co-treated with 4-(5-benzo(1,3)dioxol-5-yl-4-pyridin-2-yl-1H-imidazol-2-yl)benzamide] results in decreased expression of BEND7 mRNA (PMID 27188386)
- [NOG protein co-treated with entinostat co-treated with dorsomorphin co-treated with 4-(5-benzo(1,3)dioxol-5-yl-4-pyridin-2-yl-1H-imidazol-2-yl)benzamide] results in increased expression of BEST2 mRNA (PMID 27188386)
- [NOG protein co-treated with entinostat co-treated with dorsomorphin co-treated with 4-(5-benzo(1,3)dioxol-5-yl-4-pyridin-2-yl-1H-imidazol-2-yl)benzamide] results in decreased expression of BEST4 mRNA (PMID 27188386)
- [NOG protein co-treated with mercuric bromide co-treated with dorsomorphin co-treated with 4-(5-benzo(1,3)dioxol-5-yl-4-pyridin-2-yl-1H-imidazol-2-yl)benzamide] results in decreased expression of BEST4 mRNA (PMID 27188386)
- [NOG protein co-treated with Panobinostat co-treated with dorsomorphin co-treated with 4-(5-benzo(1,3)dioxol-5-yl-4-pyridin-2-yl-1H-imidazol-2-yl)benzamide] results in decreased expression of BEST4 mRNA (PMID 27188386)
- [NOG protein co-treated with p-Chloromercuribenzoic Acid co-treated with dorsomorphin co-treated with 4-(5-benzo(1,3)dioxol-5-yl-4-pyridin-2-yl-1H-imidazol-2-yl)benzamide] results in decreased expression of BEST4 mRNA (PMID 27188386)
- [NOG protein co-treated with Phenylmercuric Acetate co-treated with dorsomorphin co-treated with 4-(5-benzo(1,3)dioxol-5-yl-4-pyridin-2-yl-1H-imidazol-2-yl)benzamide] results in decreased expression of BEST4 mRNA (PMID 27188386)
- [NOG protein co-treated with Valproic Acid co-treated with dorsomorphin co-treated with 4-(5-benzo(1,3)dioxol-5-yl-4-pyridin-2-yl-1H-imidazol-2-yl)benzamide] results in decreased expression of BEST4 mRNA (PMID 27188386)
- [NOG protein co-treated with Phenylmercuric Acetate co-treated with dorsomorphin co-treated with 4-(5-benzo(1,3)dioxol-5-yl-4-pyridin-2-yl-1H-imidazol-2-yl)benzamide] results in decreased expression of BEX1 mRNA (PMID 27188386)
- [NOG protein co-treated with Valproic Acid co-treated with dorsomorphin co-treated with 4-(5-benzo(1,3)dioxol-5-yl-4-pyridin-2-yl-1H-imidazol-2-yl)benzamide] results in increased expression of BEX1 mRNA (PMID 27188386)
- [NOG protein co-treated with trichostatin A co-treated with dorsomorphin co-treated with 4-(5-benzo(1,3)dioxol-5-yl-4-pyridin-2-yl-1H-imidazol-2-yl)benzamide] results in decreased expression of BEX2 mRNA (PMID 27188386)
- [NOG protein co-treated with Valproic Acid co-treated with dorsomorphin co-treated with 4-(5-benzo(1,3)dioxol-5-yl-4-pyridin-2-yl-1H-imidazol-2-yl)benzamide] results in increased expression of BEX2 mRNA (PMID 27188386)
- [NOG protein co-treated with belinostat co-treated with dorsomorphin co-treated with 4-(5-benzo(1,3)dioxol-5-yl-4-pyridin-2-yl-1H-imidazol-2-yl)benzamide] results in increased expression of BEX5 mRNA (PMID 27188386)
- [NOG protein co-treated with entinostat co-treated with dorsomorphin co-treated with 4-(5-benzo(1,3)dioxol-5-yl-4-pyridin-2-yl-1H-imidazol-2-yl)benzamide] results in increased expression of BEX5 mRNA (PMID 27188386)
- [NOG protein co-treated with Panobinostat co-treated with dorsomorphin co-treated with 4-(5-benzo(1,3)dioxol-5-yl-4-pyridin-2-yl-1H-imidazol-2-yl)benzamide] results in increased expression of BEX5 mRNA (PMID 27188386)
- [NOG protein co-treated with Valproic Acid co-treated with dorsomorphin co-treated with 4-(5-benzo(1,3)dioxol-5-yl-4-pyridin-2-yl-1H-imidazol-2-yl)benzamide] results in increased expression of BEX5 mRNA (PMID 27188386)
- [NOG protein co-treated with Valproic Acid co-treated with dorsomorphin co-treated with 4-(5-benzo(1,3)dioxol-5-yl-4-pyridin-2-yl-1H-imidazol-2-yl)benzamide] results in decreased expression of BGLAP mRNA (PMID 27188386)
- [NOG protein co-treated with Phenylmercuric Acetate co-treated with dorsomorphin co-treated with 4-(5-benzo(1,3)dioxol-5-yl-4-pyridin-2-yl-1H-imidazol-2-yl)benzamide] results in increased expression of BGN mRNA (PMID 27188386)
- [NOG protein co-treated with trichostatin A co-treated with dorsomorphin co-treated with 4-(5-benzo(1,3)dioxol-5-yl-4-pyridin-2-yl-1H-imidazol-2-yl)benzamide] results in increased expression of BGN mRNA (PMID 27188386)
- [NOG protein co-treated with Valproic Acid co-treated with dorsomorphin co-treated with 4-(5-benzo(1,3)dioxol-5-yl-4-pyridin-2-yl-1H-imidazol-2-yl)benzamide] results in increased expression of BGN mRNA (PMID 27188386)
- [NOG protein co-treated with mercuric bromide co-treated with dorsomorphin co-treated with 4-(5-benzo(1,3)dioxol-5-yl-4-pyridin-2-yl-1H-imidazol-2-yl)benzamide] results in increased expression of BHLHE40 mRNA (PMID 27188386)
- [NOG protein co-treated with Panobinostat co-treated with dorsomorphin co-treated with 4-(5-benzo(1,3)dioxol-5-yl-4-pyridin-2-yl-1H-imidazol-2-yl)benzamide] results in increased expression of BHLHE40 mRNA (PMID 27188386)
- [NOG protein co-treated with p-Chloromercuribenzoic Acid co-treated with dorsomorphin co-treated with 4-(5-benzo(1,3)dioxol-5-yl-4-pyridin-2-yl-1H-imidazol-2-yl)benzamide] results in increased expression of BHLHE40 mRNA (PMID 27188386)
- [NOG protein co-treated with Phenylmercuric Acetate co-treated with dorsomorphin co-treated with 4-(5-benzo(1,3)dioxol-5-yl-4-pyridin-2-yl-1H-imidazol-2-yl)benzamide] results in increased expression of BHLHE40 mRNA (PMID 27188386)
- [NOG protein co-treated with trichostatin A co-treated with dorsomorphin co-treated with 4-(5-benzo(1,3)dioxol-5-yl-4-pyridin-2-yl-1H-imidazol-2-yl)benzamide] results in increased expression of BHLHE40 mRNA (PMID 27188386)
- [NOG protein co-treated with Valproic Acid co-treated with dorsomorphin co-treated with 4-(5-benzo(1,3)dioxol-5-yl-4-pyridin-2-yl-1H-imidazol-2-yl)benzamide] results in increased expression of BHLHE40 mRNA (PMID 27188386)
- [NOG protein co-treated with Phenylmercuric Acetate co-treated with dorsomorphin co-treated with 4-(5-benzo(1,3)dioxol-5-yl-4-pyridin-2-yl-1H-imidazol-2-yl)benzamide] results in increased expression of BHLHE41 mRNA (PMID 27188386)
- [NOG protein co-treated with Valproic Acid co-treated with dorsomorphin co-treated with 4-(5-benzo(1,3)dioxol-5-yl-4-pyridin-2-yl-1H-imidazol-2-yl)benzamide] results in increased expression of BHMT mRNA (PMID 27188386)
- [NOG protein co-treated with Phenylmercuric Acetate co-treated with dorsomorphin co-treated with 4-(5-benzo(1,3)dioxol-5-yl-4-pyridin-2-yl-1H-imidazol-2-yl)benzamide] results in increased expression of BICC1 mRNA (PMID 27188386)
- [NOG protein co-treated with Valproic Acid co-treated with dorsomorphin co-treated with 4-(5-benzo(1,3)dioxol-5-yl-4-pyridin-2-yl-1H-imidazol-2-yl)benzamide] results in increased expression of BICC1 mRNA (PMID 27188386)
- [NOG protein co-treated with entinostat co-treated with dorsomorphin co-treated with 4-(5-benzo(1,3)dioxol-5-yl-4-pyridin-2-yl-1H-imidazol-2-yl)benzamide] results in increased expression of BICD1 mRNA (PMID 27188386)
- [NOG protein co-treated with Phenylmercuric Acetate co-treated with dorsomorphin co-treated with 4-(5-benzo(1,3)dioxol-5-yl-4-pyridin-2-yl-1H-imidazol-2-yl)benzamide] results in decreased expression of BICD1 mRNA (PMID 27188386)
- [NOG protein co-treated with Valproic Acid co-treated with dorsomorphin co-treated with 4-(5-benzo(1,3)dioxol-5-yl-4-pyridin-2-yl-1H-imidazol-2-yl)benzamide] results in decreased expression of BICD1 mRNA (PMID 27188386)
- [NOG protein co-treated with Mercuric Chloride co-treated with dorsomorphin co-treated with 4-(5-benzo(1,3)dioxol-5-yl-4-pyridin-2-yl-1H-imidazol-2-yl)benzamide] results in decreased expression of BICDL1 mRNA (PMID 27188386)
- [NOG protein co-treated with Valproic Acid co-treated with dorsomorphin co-treated with 4-(5-benzo(1,3)dioxol-5-yl-4-pyridin-2-yl-1H-imidazol-2-yl)benzamide] results in increased expression of BICDL1 mRNA (PMID 27188386)
- [NOG protein co-treated with Valproic Acid co-treated with dorsomorphin co-treated with 4-(5-benzo(1,3)dioxol-5-yl-4-pyridin-2-yl-1H-imidazol-2-yl)benzamide] results in increased expression of BICDL2 mRNA (PMID 27188386)
- [NOG protein co-treated with Phenylmercuric Acetate co-treated with dorsomorphin co-treated with 4-(5-benzo(1,3)dioxol-5-yl-4-pyridin-2-yl-1H-imidazol-2-yl)benzamide] results in decreased expression of BICRAL mRNA (PMID 27188386)
- [NOG protein co-treated with Valproic Acid co-treated with dorsomorphin co-treated with 4-(5-benzo(1,3)dioxol-5-yl-4-pyridin-2-yl-1H-imidazol-2-yl)benzamide] results in decreased expression of BICRAL mRNA (PMID 27188386)
- [NOG protein co-treated with Phenylmercuric Acetate co-treated with dorsomorphin co-treated with 4-(5-benzo(1,3)dioxol-5-yl-4-pyridin-2-yl-1H-imidazol-2-yl)benzamide] results in increased expression of BID mRNA (PMID 27188386)
- [NOG protein co-treated with p-Chloromercuribenzoic Acid co-treated with dorsomorphin co-treated with 4-(5-benzo(1,3)dioxol-5-yl-4-pyridin-2-yl-1H-imidazol-2-yl)benzamide] results in increased expression of BIK mRNA (PMID 27188386)
- [NOG protein co-treated with trichostatin A co-treated with dorsomorphin co-treated with 4-(5-benzo(1,3)dioxol-5-yl-4-pyridin-2-yl-1H-imidazol-2-yl)benzamide] results in increased expression of BIRC3 mRNA (PMID 27188386)
- [NOG protein co-treated with Vorinostat co-treated with dorsomorphin co-treated with 4-(5-benzo(1,3)dioxol-5-yl-4-pyridin-2-yl-1H-imidazol-2-yl)benzamide] results in increased expression of BIRC3 mRNA (PMID 27188386)
- [NOG protein co-treated with Phenylmercuric Acetate co-treated with dorsomorphin co-treated with 4-(5-benzo(1,3)dioxol-5-yl-4-pyridin-2-yl-1H-imidazol-2-yl)benzamide] results in decreased expression of BIRC5 mRNA (PMID 27188386)
- [NOG protein co-treated with trichostatin A co-treated with dorsomorphin co-treated with 4-(5-benzo(1,3)dioxol-5-yl-4-pyridin-2-yl-1H-imidazol-2-yl)benzamide] results in increased expression of BIVM mRNA (PMID 27188386)
- [NOG protein co-treated with trichostatin A co-treated with dorsomorphin co-treated with 4-(5-benzo(1,3)dioxol-5-yl-4-pyridin-2-yl-1H-imidazol-2-yl)benzamide] results in decreased expression of BLCAP mRNA (PMID 27188386)
- [LDN 193189 co-treated with 4-(5-benzo(1,3)dioxol-5-yl-4-pyridin-2-yl-1H-imidazol-2-yl)benzamide co-treated with FGF2 protein] results in increased expression of BLMH protein (PMID 37664457)
